1-PEtN-KDO-lipid-A phosphohydrolase
KEGG reaction R12203

[Equation]
1-PEtN-KDO-lipid A + H2O <=> 4'-Dephosphorylated 1-PEtN-KDO-lipid A + Orthophosphate

[Compounds]
* H2O (C00001, H2O)
* Orthophosphate (C00009, H3PO4)
* 1-PEtN-KDO-lipid A (C21996, C122H231N3O32P2)
* 4'-Dephosphorylated 1-PEtN-KDO-lipid A (C21997, C122H230N3O29P)

[Substrate-product pairs]
* 1-PEtN-KDO-lipid A / 4'-Dephosphorylated 1-PEtN-KDO-lipid A (RC00078)

[Pathways]
* Lipopolysaccharide biosynthesis (map00540)
* Metabolic pathways (map01100)

[Modules]
* KDO2-lipid A modification pathway (M00867)

[Enzymes]
* (EC 3.1.3.-)

[Orthologs]
* lipid A 4'-phosphatase (lpxF, K23159)
